EC 2.7.11.20: elongation factor 2 kinase (BRENDA) (part 1 of 4)

Ryazanov, A.G.; Ward, M.D.; Mendola, C.E.; Pavur, K.S.; Dorovkov, M.V.; Wiedmann, M.; Erdjument-Bromage, H.; Tempst, P.; Parmer, T.G.; Prostko, C.R.; Germino, F.J.; Hait, W.N. Identification of a new class of protein kinases represented by eukaryotic elongation factor-2 kinase (1997), Proc. Natl. Acad. Sci. USA, 94, 4884-4889.
Organisms: Caenorhabditis elegans, Homo sapiens, Mus musculus, Rattus norvegicus
Protein: efk-1 (O01991) [Caenorhabditis elegans]; EEF2K (O00418) [Homo sapiens]; Eef2k (O08796) [Mus musculus]; Eef2k (P70531) [Rattus norvegicus]
Substrates and products: ATP + a protein -> ADP + a phosphoprotein [Homo sapiens, Caenorhabditis elegans, Mus musculus, Rattus norvegicus]
Names used: elongation factor 2 kinase [Homo sapiens, Caenorhabditis elegans, Mus musculus, Rattus norvegicus]

Redpath, N.T.; Price, N.T.; Proud, C.G. Cloning and expression of cDNA encoding protein synthesis elongation factor-2 kinase (1996), J. Biol. Chem., 271, 17547-17554.
Organisms: Rattus norvegicus
Protein: Eef2k (P70531)
Substrates and products: ATP + a protein -> ADP + a phosphoprotein
Subunits: x * 81499, calculation from nucleotide sequence
Molecular weight: 81499 Da (x * 81499, calculation from nucleotide sequence)
Names used: elongation factor 2 kinase

Sans, M.D.; Xie, Q.; Williams, J.A. Regulation of translation elongation and phosphorylation of eEF2 in rat pancreatic acini (2004), Biochem. Biophys. Res. Commun., 319, 144-151.
Organisms: Rattus norvegicus
Natural substrates and products: ATP + [elongation factor 2] -> ADP + [elongation factor 2]phosphate (elongation factor 2 regulates the translation elongation through mTOR, p38, and MEK pathways, and is modulated through protein phosphatase 2A, overview)
Substrates and products: ATP + [elongation factor 2] -> ADP + [elongation factor 2]phosphate (phosphorylation at Thr56)
Cofactors: ATP
Activators (+): calyculin (reverses activation of the elongation factor 2 by dephosphorylation through cholecystokinin); no effect by CPT-cAMP and A23187; PD98059 (reverses activation of the elongation factor 2 by dephosphorylation through cholecystokinin); Rapamycin (reverses activation of the elongation factor 2 by dephosphorylation through cholecystokinin); SB202190 (reverses activation of the elongation factor 2 by dephosphorylation through cholecystokinin)
Inhibitors (-): bombesin (a secretagogue, increases elongation rates, and decreases elongation factor 2 phosphorylation); Carbachol (a secretagogue, increases elongation rates, and decreases elongation factor 2 phosphorylation); Cholecystokinin (a secretagogue, increases elongation rates, increases phosphorylation of eEF2 kinase, and decreases elongation factor 2 phosphorylation reversed by rapamycin, PD98059, calyculin, or SB202190); no effect by CPT-cAMP and A23187; phorbol ester PMA
Source tissue: pancreas; pancreatic acinar cell
Post-translational modification: phosphoprotein (phosphorylation at Ser366 inhibits the enzyme, mediated by cholecystokinin)

Arora, S.; Yang, J.M.; Kinzy, T.G.; Utsumi, R.; Okamoto, T.; Kitayama, T.; Ortiz, P.A.; Hait, W.N. Identification and characterization of an inhibitor of eukaryotic elongation factor 2 kinase against human cancer cell lines (2003), Cancer Res., 63, 6894-6899.
Organisms: Homo sapiens
Natural substrates and products: ATP + [elongation factor 2] -> ADP + [elongation factor 2]phosphate; the enzyme expression and activity is increased in several forms of malignancy and human cancer, non-specific inhibitors of the enzyme cause cell death
Cofactors: ATP
Metals and ions: Ca2+; Mg2+
Activators (+): Calmodulin
Inhibitors (-): non-specific inhibitors of the enzyme cause cell death; NH125 (an imidazolium histidine kinase inhibitor also inhibits the eukaryotic eEF-2 kinase enzyme in vitro and in vivo, IC50 is 60 nM, decreases viability of cancer cell lines with IC50S of 0.0007 to 0.0048 mM, overview)
IC50: 0.00006 mM for NH125 (an imidazolium histidine kinase inhibitor also inhibits the eukaryotic eEF-2 kinase enzyme in vitro and in vivo, IC50 is 60 nM); 0.0007-0.0048 mM for NH125 (decreases viability of cancer cell lines with IC50S of 0.0007 to 0.0048 mM, overview)
Source tissue: A-172 cell (glioblastoma cell line); A-2780 cell (ovarian carcinoma cell line); HeLa cell (cervical carcinoma cell line); MCF-7 cell (breast carcinoma cell line); the enzyme expression and activity is increased in several forms of malignancy; OVCAR-3 cell (ovarian carcinoma cell line); PC-3 cell (prostate carcinoma cell line); T-98G cell (glioblastoma cell line); U-138MG cell (glioblastoma cell line); U-87MG cell (glioblastoma cell line)
pH optimum: 7.5 (assay at)
Temperature optimum: 30 °C (assay at)
Cloning: overexpression of the enzyme in glioma T98-G cells causes a 10fold increased resistance to inhibitor NH125
Application: pharmacology (the enzyme is a target for development of anticancer drugs)
Names used: eEF-2 kinase; eukaryotic elongation factor 2 kinase

Arora, S.; Yang, J.M.; Hait, W.N. Identification of the ubiquitin-proteasome pathway in the regulation of the stability of eukaryotic elongation factor-2 kinase (2005), Cancer Res., 65, 3806-3810.
Organisms: Homo sapiens, Rattus norvegicus
Natural substrates and products: ATP + [elongation factor 2] -> ADP + [elongation factor 2]phosphate [Homo sapiens, Rattus norvegicus]
Cofactors: ATP [Homo sapiens, Rattus norvegicus]
Source tissue: A-2780 cell (ovarian carcinoma cell line) [Homo sapiens]; glioma cell line (C-6 cell, half-life of the enzyme is 6 h) [Rattus norvegicus]; MCF-7 cell (breastcancer cell line) [Homo sapiens]; T-98G cell (glioma cell line) [Homo sapiens]
Post-translational modification: the enzyme is ubiquitinated in vivo, ubiquitination and turnover is increased by inhibition of heat shock protein 90, enzyme degradation involves the proteasome [Homo sapiens, Rattus norvegicus]
Stability: in vivo half-life of the enzyme is 6 h, proteasome inhibitor MG132 prolonged the half-life of the enzyme to more than 24 h [Homo sapiens, Rattus norvegicus]
Names used: eEF-2 kinase [Homo sapiens, Rattus norvegicus]; eukaryotic elongation factor 2 kinase [Rattus norvegicus]; eukaryotic elongation factor-2 kinase [Homo sapiens]

Ren, H.; Tai, S.K.; Khuri, F.; Chu, Z.; Mao, L. Farnesyltransferase inhibitor SCH66336 induces rapid phosphorylation of eukaryotic translation elongation factor 2 in head and neck squamous cell carcinoma cells (2005), Cancer Res., 65, 5841-5847.
Organisms: Homo sapiens
Natural substrates and products: ATP + [elongation translation factor 2] -> ADP + [elongation translation factor 2]phosphate; SCH66336, a farnesyltransferase inhibitor, induces rapid phosphorylation and inhibition of eukaryotic translation elongation factor 2 in head and squamous cell carcinoma cells leading to growth inhibition in the cancer cells, the inhibitor functions independently of the signaling cascade involving the eEF2 kinase and its activators phosphorylated p70S6K and phosphorylated MEK
Cofactors: ATP
Activators (+): phosphorylated MEK (activates the enzyme); phosphorylated p70S6K (activates the enzyme)
Source tissue: MDA-1186 cell (cancer cell line); MDA-886 cell (cancer cell line); squamous cell carcinoma cell (cell lines of head and neck cancer); TR-146 cell (cancer cell line); UMSCC-14B cell (cancer cell line); UMSCC-17B cell (cancer cell line); UMSCC-21A cell (cancer cell line); UMSCC-22A cell (cancer cell line); UMSCC-38 cell (cancer cell line)
Names used: eEF2 kinase; eEF2K

Gutzkow, K.B.; Lahne, H.U.; Naderi, S.; Torgersen, K.M.; Skalhegg, B.; Koketsu, M.; Uehara, Y.; Blomhoff, H.K. Cyclic AMP inhibits translation of cyclin D3 in T lymphocytes at the level of elongation by inducing eEF2-phosphorylation (2003), Cell. Signal., 15, 871-881.
Organisms: Homo sapiens
Natural substrates and products: ATP + [elongation factor 2] -> ADP + [elongation factor 2]phosphate; unphosphorylated elongation factor 2 promotes translational elongation, phosphorylation by the eEF2-kinase inhibits it, eEF2-kinase phosphorylated elongation factor 2 is further phosphorylated by cAMP-dependent protein kinase, EC 2.7.11.11, upon forskolin treatment leading to inhibition of elongation of cyclin D3 in T-lymphocytes, overview
Cofactors: ATP
Inhibitors (-): inhibition of elongation factor 2 phosphorylation by the eEF2-kinase prevents the forskolin-induced down-regulation of cyclin D3 elongation; TS2 (1,3-selenazine derivative); TS4 (1,3-selenazine derivative)
Source tissue: JURKAT cell; T-lymphocyte (at the level of elongation)
Names used: eEF2-kinase

Browne, G.J.; Finn, S.G.; Proud, C.G. Stimulation of the AMP-activated protein kinase leads to activation of eukaryotic elongation factor 2 kinase and to its phosphorylation at a novel site, serine 398 (2004), J. Biol. Chem., 279, 12220-12231.
Organisms: Homo sapiens, Rattus norvegicus
Natural substrates and products: ATP + [elongation factor 2] -> ADP + [elongation factor 2]phosphate [Rattus norvegicus]; ATP + [elongation factor 2] -> ADP + [elongation factor 2]phosphate (enzyme regulation by de-/phosphorylation, overview) [Homo sapiens]
Substrates and products: ATP + [elongation factor 2] -> ADP + [elongation factor 2]phosphate [Homo sapiens]
Cofactors: ATP [Homo sapiens, Rattus norvegicus]
Metals and ions: Ca2+ (completely dependent on, activates) [Homo sapiens]; Ca2+ (dependent on, activates) [Rattus norvegicus]; Mg2+ [Homo sapiens, Rattus norvegicus]
Activators (+): 2-deoxy-D-glucose [Homo sapiens, Rattus norvegicus]; 5-amino-4-imidazolecarboxyamide riboside [Homo sapiens, Rattus norvegicus]; Calmodulin (dependent on) [Rattus norvegicus]; Calmodulin (completely dependent on) [Homo sapiens]; carbonyl cyanide 3-chlorophenylhydrazone [Homo sapiens]; ATP depletion activates the enzyme [Homo sapiens]; ATP depletion activates the enzyme in cardiomyocytes [Rattus norvegicus]; Rapamycin [Homo sapiens, Rattus norvegicus]
Source tissue: cardiac myocyte (ventricle) [Rattus norvegicus]; heart ventricle [Rattus norvegicus]; KB cell (oral epidermoid carcinoma cell line) [Homo sapiens]
Post-translational modification: phosphoprotein (the enzyme performs autophosphorylation, stimulation of AMP-activated protein kinase, EC 2.7.11.11, by AMP leads to activation of the enzyme and to its phosphorylation at Ser398 in the regulatory domain, other phosphorylation sites of the enzyme are Ser78, Ser359, Ser377, and Ser366) [Rattus norvegicus]; phosphoprotein (the enzyme performs autophosphorylation, stimulation of AMP-activated protein kinase, EC 2.7.11.11, by AMP leads to activation of the wild-type and mutant enzyme and to its phosphorylation at Ser398 in the regulatory domain, other phosphorylation sites of the enzyme are Ser78, Ser359, Ser377, and Ser366, the latter is phosphorylated by kinases S6K1 and p90RSK inhibiting the enzyme) [Homo sapiens]
Variants: S398A (site-directed mutagenesis, mutation of a phosphorylation site, no phosphorylation by AMPK, altered regulation by phosphorylation compared to the wild-type enzyme) [Homo sapiens]; S78A (site-directed mutagenesis, mutation of a phosphorylation site, altered regulation by phosphorylation compared to the wild-type enzyme, but the mutation does not influence AMPK) [Homo sapiens]
Subunits: recombinant GST-tagged enzyme peptide mapping [Homo sapiens]
pH optimum: 7 (assay at) [Homo sapiens, Rattus norvegicus]
Temperature optimum: 30 °C (assay at) [Homo sapiens, Rattus norvegicus]
Cloning: expression of GST-tagged wild-type enzyme and of a FLAG-tagged mutant enzyme in Escherichia coli [Homo sapiens]
Purification: recombinant GST-tagged wild-type and FLAG-tagged mutant enzymes from Escherichia coli [Homo sapiens]
Names used: eEF2 kinase [Homo sapiens, Rattus norvegicus]; eukaryotic elongation factor 2 kinase [Homo sapiens, Rattus norvegicus]

Sattlegger, E.; Hinnebusch, A.G. Polyribosome binding by GCN1 is required for full activation of eukaryotic translation initiation factor 2{alpha} kinase GCN2 during amino acid starvation (2005), J. Biol. Chem., 280, 16514-16521.
Organisms: Saccharomyces cerevisiae
Natural substrates and products: ATP + [elongation factor 3] -> ADP + [elongation factor 3]phosphate; ATP + [eukaryotic translation initiation factor 2alpha] -> ADP + [eukaryotic translation initiation factor 2alpha]phosphate (GCN2 mediates translational control of gene expressionin amino acid-starved cells by phosphorylation of the eukaryotic translation initiation factor 2alpha associated to polyribosome and the regulatory GCN1-GCN20 complex, overview); translation regulation mechanism
Substrates and products: ATP + [eukaryotic translation initiation factor 2alpha] -> ADP + [eukaryotic translation initiation factor 2alpha]phosphate
Cofactors: ATP
Activators (+): GCN1-GCN20 (positive effectors, uncharged tRNAs activate GCN2 requiring direct interaction with both the GCN1-GCN20 regulatory complex and ribosomes); the eEF3-like domain has an effector function in GCN2 activation; uncharged tRNAs (activate GCN2 requiring direct interaction with both the GCN1-GCN20 regulatory complex and ribosomes)
Variants: construction of GCN1 and GCN2 mutants with mutations in the domain structures that are involved in interaction between the GCNs, the elongation factors, and the polyribosome, overview
Names used: eukaryotic translation initiation factor 2alpha kinase; GCN2

Carroll, M.; Warren, O.; Fan, X.; Sossin, W.S. 5-HT stimulates eEF2 dephosphorylation in a rapamycin-sensitive manner in Aplysia neurites (2004), J. Neurochem., 90, 1464-1476.
Organisms: Aplysia californica
Natural substrates and products: ATP + [elongation factor 2] -> ADP + [elongation factor 2]phosphate (phosphorylation at Thr57 inhibits the elongation factor 2 and blocks translational elongation, enzyme activity is regulated by rampamycin, 5-hydroxytryptamine, and serotonin, regulation mechanism)
Substrates and products: ATP + [elongation factor 2] -> ADP + [elongation factor 2]phosphate (phosphorylation at Thr57 inhibits the elongation factor 2)
Cofactors: ATP
Metals and ions: Ca2+ (Ca2+-dependent elongation factor 2 phosphorylation and inhibition blocks the elongation in translation, rapamycin/5-hydroxytryptamine increase the dephosphorylation)
Activators (+): 5-hydroxytryptamine (rapamycin activates the enzyme in neuron and antagonizes serotonin mediated by 5-hydroxytryptamine, rapamycin alone has no effect, but increases with 5-hydroxytryptamine the dephosphorylation of the eukaryotic elongation factor 2, 5-hydroxytryptamine decreases the phosphorylation of the eukaryotic elongation factor 2 at Thr57 in a rapamycin-sensitive manner, mechanism); Rapamycin (rapamycin activates the enzyme in neuron and antagonizes serotonin mediated by 5-hydroxytryptamine, rapamycin alone has no effect, but increases with 5-hydroxytryptamine the dephosphorylation of the eukaryotic elongation factor 2, 5-hydroxytryptamine decreases the phosphorylation of the eukaryotic elongation factor 2 at Thr57 in a rapamycin-sensitive manner, mechanism)
Inhibitors (-): serotonin (inhibits the enzyme in synaptosomes and in isolated neurites, antagonizes rapamycin/5-hydroxytryptamine, mechanism)
Localisation: synaptosome
Source tissue: neuron
Names used: eEF-2 kinase; eukaryotic elongation factor 2 kinase

Rose, A.J.; Broholm, C.; Kiillerich, K.; Finn, S.G.; Proud, C.G.; Rider, M.H.; Richter, E.A.; Kiens, B. Exercise rapidly increases eukaryotic elongation factor 2 phosphorylation in skeletal muscle of men (2005), J. Physiol., 569, 223-228.
Organisms: Homo sapiens
Protein: male humans of about 25 years
Natural substrates and products: ATP + [elongation factor 2] -> ADP + [elongation factor 2]phosphate (phosphorylation at Thr56); the enzyme regulates protein synthesis in skeletal muscle
Cofactors: ATP
Metals and ions: Ca2+ (strong activation, activation in response to exercise in skeletal muscle)
Activators (+): Calmodulin (strong activation, activation in response to exercise in skeletal muscle); 90 min continuous exercise rapidly increases eukaryotic elongation factor 2 phosphorylation 5-7fold within 1 minute in skeletal muscle of male humans, activation does not function by covalent mechanisms but by allosteric mechanisms involving Ca2+ signaling via calmodulin
Source tissue: skeletal muscle
Names used: eEF2 kinase; eukaryotic elongation factor 2 kinase

Browne, G.J.; Proud, C.G. A novel mTOR-regulated phosphorylation site in elongation factor 2 kinase modulates the activity of the kinase and its binding to calmodulin (2004), Mol. Cell. Biol., 24, 2986-2997.
Organisms: Homo sapiens
Natural substrates and products: ATP + [elongation factor 2] -> ADP + [elongation factor 2]phosphate (enzyme regulation via de-/phosphorylations, especially at Ser78, involving several kinases is dependent on the cellular amino acid status, enzyme regulation, overview)
Substrates and products: ATP + [elongation factor 2] -> ADP + [elongation factor 2]phosphate
Cofactors: ATP
Metals and ions: Ca2+ (dependent on); Mg2+
Activators (+): Calmodulin (dependent on); mTOR (mediates the insulin-induced activation of Ser78 phosphorylation, insulin-dependent decrease of eEF2 phosphorylation is blocked by rapamycin); Rapamycin (increases the binding of calmodulin to the enzyme)
Post-translational modification: phosphoprotein (the eEF2 kinase is activated by phosphorylation through AMPK, phosphorylation sites of the eEF2 kinase are Ser366, Ser398, and Ser78, the phosphorylation of the latter is regulated by insulin in an mTOR protein-dependent manner, Ser78 is no target for the kinase S6K1)
Variants: the eEF2 kinase level is higher in PDK1-lacking cells, constitutive phosphorylation at Ser78 of the eEF2 kinase occurs in TSC2-deficient cells
pH optimum: 7.5 (assay at)
Temperature optimum: 30 °C (assay at)
Cloning: expression of GST-tagged enzyme in Escherichia coli
Names used: eEF-2 kinase; eukaryotic elongation factor 2 kinase

Hait, W.N.; Wu, H.; Jin, S.; Yang, J.M. Elongation factor-2 kinase: its role in protein synthesis and autophagy (2006), Autophagy, 2, 294-296.
Organisms: Homo sapiens
Substrates and products: ATP + [elongation factor 2] -> ADP + [elongation factor 2]phosphate
Inhibitors (-): siRNA (knockdown of eEF-2 kinase and inhibition of autophagy in several cell types)
Source tissue: MCF-7 cell (when deprived of nutrients, the activity of eEF-2 kinase is rapidly increased); T-98G cell (when deprived of nutrients, the activity of eEF-2 kinase is rapidly increased)
Application: medicine (plays a regulatory role in the autophagic process in tumor cells and may promote cancer cell survival under conditions of nutrient deprivation, eEF-2 kinase activation may be a part of a survival mechanism in glioblastoma)
Names used: Ca2+/calmodulin-dependent kinase III; eEF-2 kinase

Wu, H.; Yang, J.M.; Jin, S.; Zhang, H.; Hait, W.N. Elongation factor-2 kinase regulates autophagy in human glioblastoma cells (2006), Cancer Res., 66, 3015-3023.
Organisms: Homo sapiens
Inhibitors (-): shRNA (decreases eEF-2 kinase expression by 90%); siRNA (decreases eEF-2 kinase expression by 90%, inhibition of autophagy in several cell types)
Source tissue: LN-229 cell; MCF-7 cell; T-98G cell; U-138MG cell
Application: medicine (eEF-2 kinase plays a regulatory role in the autophagic process in tumor cells, is a downstream member of the mTOR signaling, may promote cancer cell survival under conditions of nutrient deprivation through regulating autophagy. Therefore, eEF-2 kinase may be a part of a survival mechanism in glioblastoma and targeting this kinase may represent a novel approach to cancer treatment)
Names used: Ca2+/calmodulindependent kinase III; eEF-2 kinase

Guo, F.; Cavener, D.R. The GCN2 eIF2alpha kinase regulates fatty-acid homeostasis in the liver during deprivation of an essential amino acid (2007), Cell Metab., 5, 103-114.
Organisms: Mus musculus, Mus musculus C57/BL6J
Protein: C57BL/6J mice [Mus musculus, Mus musculus C57/BL6J]
Natural substrates and products: ATP + [eukaryotic translation elongation factor 2] -> ADP + [eukaryotic translation elongation factor 2] phosphate (the reaction leads to derepression of transcription factor GCN4) [Mus musculus, Mus musculus C57/BL6J]; the GCN2 eIF2alpha kinase regulates fatty-acid homeostasis in the liver during deprivation of the essential amino acid leucine, thus, the enzyme acts as sensor for amino acid deficiency, overview [Mus musculus, Mus musculus C57/BL6J]
Substrates and products: ATP + [eukaryotic translation elongation factor 2] -> ADP + [eukaryotic translation elongation factor 2] phosphate [Mus musculus, Mus musculus C57/BL6J]
Activators (+): the enzyme is activated by uncharged tRNA-dependent mechanisms [Mus musculus]
Source tissue: liver [Mus musculus]; liver (expression of lipogenic genes and the activity of fatty acid synthase in the liver are repressed and lipid stores in adipose tissue are mobilized in GCN2 wild-type mice upon leucine deprivation) [Mus musculus]
Variants: GCN2-deficient mice fed a leucine-deprived diet, develop liver steatosis, genes related to triglyceride synthesis and expression of SREBP-1c and PPARg are not repressed. Beta-oxidation genes and fatty-acid transport genes are upregulated, mutant exhibits reduced lipid mobilization [Mus musculus]; construction of Gcn2 knockout mice and effects on enzyme activity and leucine metabolism, phenotype, overview [Mus musculus]
Application: novel function of GCN2, regulates lipid metabolism during leucine deprivation in addition to regulating amino acid metabolism [Mus musculus]
Names used: GCN2 [Mus musculus]; GCN2 eIF2alpha kinase [Mus musculus]; GCN2 kinase [Mus musculus]; general control nonderepressible 2 kinase [Mus musculus]

Hong-Brown, L.Q.; Brown, C.R.; Huber, D.S.; Lang, C.H. Alcohol regulates eukaryotic elongation factor 2 phosphorylation via an AMP-activated protein kinase-dependent mechanism in C2C12 skeletal myocytes (2007), J. Biol. Chem., 282, 3702-3712.
Organisms: Mus musculus
Substrates and products: ATP + [elongation factor 2] -> ADP + [elongation factor 2]phosphate
Activators (+): AICAR (increases the levels of eEF2K phosphorylation more than 2fold); FBS protein (increases the levels of eEF2K phosphorylation more than 2fold)
Inhibitors (-): ethanol (decreases phosphorylation of eEF2K, whereas elongation factor 2 phosphorylation increases, but this response is not mediated by eEF2K); rottlerin (blocks the effects of stimulators AICAR and FBS)
Source tissue: C2C12 cell
Application: eEF2 kinase does not play a role in regulating elongation factor 2
Names used: eEF2 kinase; eEF2K

Connolly, E.; Braunstein, S.; Formenti, S.; Schneider, R.J. Hypoxia inhibits protein synthesis through a 4E-BP1 and elongation factor 2 kinase pathway controlled by mTOR and uncoupled in breast cancer cells (2006), Mol. Cell. Biol., 26, 3955-3965.
Organisms: Homo sapiens
Activators (+): MG132 (addition to normoxic MCF10A cells results in a 5- to 10fold increase in eEF2K levels but has no effect on hypoxic MCF10A or HTB20 cells); increased eEF2 phosphorylation in hypoxic MCF10A cells is associated with a 5- to 10fold increase in eEF2K protein levels without an increase in eEF2K mRNA levels
Inhibitors (-): eEF2K can be directly inhibited by mTOR phosphorylation and indirectly inhibited by mTOR through p70S6k phosphorylation; shRNA (eEF2K protein levels are 8fold reduced); siRNA (eEF2K protein levels are decreased ca. 90% in cells transfected with eEF2K siRNA and unaltered by NS siRNA)
Source tissue: BT-474 cell; BT-483 cell; HCC-1395 cell; MCF-10A cell; MCF-7 cell; MDA-MB-175-VII cell; UACC-893 cell
Application: eEF2 kinase is stabilized against decay during hypoxia by phosphorylation
Names used: eEF2 kinase; eukaryotic elongation factor 2 kinase

Sataranatarajan, K.; Mariappan, M.M.; Lee, M.J.; Feliers, D.; Choudhury, G.G.; Barnes, J.L.; Kasinath, B.S. Regulation of elongation phase of mRNA translation in diabetic nephropathy: amelioration by rapamycin (2007), Am. J. Pathol., 171, 1733-1742.
Organisms: Mus musculus
Protein: C57BLKsJ lepr-/-db/db mice, diabetc mice
Natural substrates and products: ATP + [eukaryotic translation elongation factor 2] -> ADP + [eukaryotic translation elongation factor 2] phosphate (high glucose and high insulin regulate phosphorylation of eEF2 and eEF2 kinase by rapidly increasing activating Thr56 dephosphorylation of eEF2 and inactivating Ser366 phosphorylation of eEF2 kinase, events that facilitate elongation, overview)
Substrates and products: ATP + [eukaryotic translation elongation factor 2] -> ADP + [eukaryotic translation elongation factor 2] phosphate (phosphorylation at Thr56)
Activators (+): D-glucose (high glucose or high insulin rapidly increase inactivating Ser366 phosphorylation of eEF2 kinase); Insulin (high glucose or high insulin rapidly increase inactivating Ser366 phosphorylation of eEF2 kinase)
Source tissue: commercial preparation (phosphorylated or dephosphorylated enzyme); renal cortex
Post-translational modification: phosphoprotein (inactivating Ser366 phosphorylation of eEF2 kinase)
Names used: eEF2 kinase

Iizuka, A.; Sengoku, K.; Iketani, M.; Nakamura, F.; Sato, Y.; Matsushita, M.; Nairn, A.C.; Takamatsu, K.; Goshima, Y.; Takei, K. Calcium-induced synergistic inhibition of a translational factor eEF2 in nerve growth cones (2007), Biochem. Biophys. Res. Commun., 353, 244-250.
Organisms: Gallus gallus
Natural substrates and products: ATP + [eukaryotic translation elongation factor 2] -> ADP + [eukaryotic translation elongation factor 2] phosphate (eEF2 is involved in eEF2 in neurite outgrowth regulation mechanism, since phosphorylated eEF2 inhibits mRNA translation via inhibition of eEF2-ribosome binding, calcium elevation appears to inhibit mRNA translation in growth cones by a synergistic mechanism involving regulation of EF2K, S6K, and eEF2 itself, overview)
Substrates and products: ATP + [eukaryotic translation elongation factor 2] -> ADP + [eukaryotic translation elongation factor 2] phosphate (phosphorylation at Thr56)
Cofactors: ATP
Metals and ions: Ca2+ (calcium-calmodulin-dependent enzyme, calcium also decreases the level of phosphorylated p70-S6 kinase, a kinase known to inhibit EF2K)
Activators (+): Calmodulin (calcium-calmodulin-dependent enzyme); high potassium-evoked Ca2+ elevation enhances phosphorylation of eEF2 in growth cones, overview
Inhibitors (-): phosphorylation by p70-S6 kinase inhibits EF2K, Ca2+ decreases the phosphorylation of the enzyme
Source tissue: neuron (DRG neurons)
Post-translational modification: phosphoprotein (phosphorylation by p70-S6 kinase inhibits EF2K, Ca2+ decreases the phosphorylation of the enzyme)
Names used: eEF2 kinase; EF2K; formerly CaMKIII

Crawley, S.W.; Cote, G.P. Determinants for substrate phosphorylation by Dictyostelium myosin II heavy chain kinases A and B and eukaryotic elongation factor-2 kinase (2008), Biochim. Biophys. Acta, 1784, 908-915.
Organisms: Mus musculus
Natural substrates and products: ATP + [eukaryotic translation elongation factor 2] -> ADP + [eukaryotic translation elongation factor 2] phosphate (eEF2 is involved in eEF2 in neurite outgrowth regulation mechanism, since phosphorylated eEF2 inhibits mRNA translation via inhibition of eEF2-ribosome binding, calcium elevation appears to inhibit mRNA translation in growth cones by a synergistic mechanism involving regulation of EF2K, S6K, and eEF2 itself, overview)
Substrates and products: ATP + [eukaryotic translation elongation factor 2] -> ADP + [eukaryotic translation elongation factor 2] phosphate (the enzyme exhibits strong preference for threonine as the phosphoacceptor amino acid, substrate specificity and phosphoacceptor amino acid specificity, overview); ATP + [MHCK A peptide substrate] -> ADP + [MHCK A peptide substrate] phosphate (i.e. YAYDTRYRR); a lysine or arginine in the P+1 position on the C-terminal side of the phosphoacceptor threonine, P site, is critical for peptide substrate recognition by eEF-2K, eEF-2K requires basic residues in both the P+1 and P+3 positions to recognize peptide substrates, overview
Cofactors: ATP
Metals and ions: Ca2+ (required); Mg2+ (required)
Activators (+): Calmodulin (required)
Post-translational modification: phosphoprotein (phosphorylation by p70-S6 kinase inhibits EF2K, Ca2+ decreases the phosphorylation of the enzyme)
pH optimum: 7 (assay at)
Temperature optimum: 25 °C (assay at)
Cloning: enzyme expression as GST-tagged protein in Escherichia coli strain BL21(DE3)
Purification: recombinant GST-tagged enzyme from Escherichia coli strain BL21(DE3) by affinity chromatography
Names used: EEF-2K; eukaryotic elongation factor-2 kinase; MHCKs and eEF-2Ks comprise a distinct subgroup within the alpha kinase famiily

Boyce, M.; Py, B.F.; Ryazanov, A.G.; Minden, J.S.; Long, K.; Ma, D.; Yuan, J. A pharmacoproteomic approach implicates eukaryotic elongation factor 2 kinase in ER stress-induced cell death (2008), Cell Death Differ., 15, 589-599.
Organisms: Mus musculus
Protein: Eef2k (O08796) (gene eEF-2K)
Natural substrates and products: ATP + [eukaryotic translation elongation factor 2] -> ADP + [eukaryotic translation elongation factor 2] phosphate (the enzyme is involved in eukaryotic elongation factor 2 kinase in ER stress-induced signaling and cell death by inducing stress factors, regulation cascade, overview)
Substrates and products: ATP + [eukaryotic translation elongation factor 2] -> ADP + [eukaryotic translation elongation factor 2] phosphate (phosphorylation at Thr56)
Cofactors: ATP
Localisation: endoplasmic reticulum
Source tissue: fibroblast; MEF cell (primary mouse embryonic fibroblasts)
Variants: construction of gene eEF-2K deletion mutants, phenotype, overview
Names used: EEF-2K

Smith, E.M.; Proud, C.G. Cdc2-cyclin B regulates eEF2 kinase activity in a cell cycle- and amino acid-dependent manner (2008), EMBO J., 27, 1005-1016.
Organisms: Homo sapiens
Protein: EEF2K (O00418)
Natural substrates and products: the calcium/calmodulin-dependent kinase phosphorylates and inactivates eukaryotic elongation factor 2 and is subject to multisite phosphorylation, which regulates its activity. Phosphorylation at Ser359 by cyclin-dependent kinase 1, as cdc2cyclin B complexe, inactivates the enzyme occuring early in mitosis probably to keep the elongation factor 2 active during mitosis, overview
Metals and ions: calcium/calmodulin (dependent on)
Activators (+): calcium/calmodulin (dependent on)
Inhibitors (-): phosphorylation at Ser359 by cyclin-dependent kinase 1, as cdc2-cyclin B complex, inhibits eEF2K activity
Source tissue: HeLa cell
Post-translational modification: phosphoprotein (the calcium/calmodulin-dependent kinase, that phosphorylates and inactivates eukaryotic elongation factor 2, is subject to multisite phosphorylation, which regulates its activity, overview)
Names used: eEF2 kinase; eEF2K

Clark, K.; Middelbeek, J.; Dorovkov, M.V.; Figdor, C.G.; Ryazanov, A.G.; Lasonder, E.; van Leeuwen, F.N. The alpha-kinases TRPM6 and TRPM7, but not eEF-2 kinase, phosphorylate the assembly domain of myosin IIA, IIB and IIC (2008), FEBS Lett., 582, 2993-2997.
Organisms: Mus musculus
Natural substrates and products: ATP + [eukaryotic translation elongation factor 2] -> ADP + [eukaryotic translation elongation factor 2] phosphate
Substrates and products: non-muscle myosin II is a poor substrate for eEF-2 kinase, while eukaryotic elongation factor 2 is no substrate of kinase TRPM7
Cloning: expression in HEK-293 cells
Names used: eEF-2 kinase; eukaryotic elongation factor-2 kinase